# Opioid-Related Disorders
Organism: Homo sapiens
Source: DisGeNet, disease

Members (6):
1. BMPER, C9, CES1, NAV3, PENK, TTC9